EC 2.5.1.18: glutathione transferase (BRENDA) (part 5 of 27)
Specific activity in Homo sapiens: 254.9 µmol/min/mg [Radulovic 1985]; 16 µmol/min/mg (isoenzyme beta) [Habig 1981a]; 17 µmol/min/mg (isoenzyme gamma) [Habig 1981a]; 34 µmol/min/mg (isoenzyme epsilon) [Habig 1981a]; 37 µmol/min/mg (isoenzyme delta) [Habig 1981a]; 66 µmol/min/mg (species with very low isoelectric point from erythrocytes) [Habig 1981a]; 0.01 µmol/min/mg (with trans-4-phenyl-3-buten-2-one as substrate) [Mannervik 1981]; 0.03 µmol/min/mg (with cumene hydroperoxide as substrate) [Mannervik 1981]; 0.07 µmol/min/mg (with styrene oxide as substrate) [Mannervik 1981]; 0.11 µmol/min/mg (with 3,4-dichloro-1-nitrobenzene as substrate) [Mannervik 1981]; 0.37 µmol/min/mg (with 1,2-epoxy-3-(4-nitrophenoxy)propane as substrate) [Mannervik 1981]; 105 µmol/min/mg (with 1-chloro-2,4-dinitrobenzene as substrate) [Mannervik 1981]; 16.4 µmol/min/mg [Guthenberg 1986]; 87 µmol/min/mg [Guthenberg 1986]; 80-272 µmol/min/mg (with 1-chloro-2,4-dinitrobenzene as substrate) [Stockman 1987]; 1.5-8.3 µmol/min/mg (with cumene hydroperoxide as substrate) [Vander Jagt 1985]; 33-94 µmol/min/mg (with 1-chloro-2,4-dinitrobenzene as substrate) [Vander Jagt 1985]; 104 µmol/min/mg [Vander Jagt 1985]; 56.5-79.4 µmol/min/mg [Warholm 1985]; 83 µmol/min/mg [Simons 1981]; 52 µmol/min/mg [Simons 1977]; 0.7 µmol/min/mg (with adenine propenal, isoenzyme A1-1) [Berhane 1994]; 0.86 µmol/min/mg (with acrolein, isoenzyme A1-1) [Berhane 1994]; 3.7 µmol/min/mg (with adenine propenal, isoenzyme M1-1) [Berhane 1994]; 7.05 µmol/min/mg (with acrolein, isoenzyme M1-1) [Berhane 1994]; 26.3 µmol/min/mg (with acrolein, isoenzyme P1-1) [Berhane 1994]; 77 µmol/min/mg (with adenine propenal, isoenzyme P1-1) [Berhane 1994]; 0.0029-0.0036 µmol/min/mg (with 1-chloro-2,4-dinitrobenzene as substrate) [Whalen 1996]; 0.84-0.92 µmol/min/mg (with glutathione as substrate) [Whalen 1996]; spectrophotometric assay with 2-bromo-3-(4-nitrophenyl)propionic acid as substrate [Board 2003]; substrate specificity of wild-type and mutant isozymes GST T1-1, overview [Shokeer 2005]; 4.96 µmol/min/mg (purified wild-type GST T1-1, substrate 1-iodomethane) [Shokeer 2005]; 7.84 µmol/min/mg (purified wild-type GST T1-1, substrate 1,2-epoxy-3-(4-nitro-phenoxy)propane) [Shokeer 2005]; 78 µmol/min/mg (purified recombinant isozyme GST A2-2) [Hayeshi 2007]; 84 µmol/min/mg (purified recombinant isozyme GST A1-1) [Hayeshi 2007]; 129 µmol/min/mg (purified recombinant isozyme GST P1-1) [Hayeshi 2007]; 157 µmol/min/mg (purified recombinant isozyme GST M1-1) [Hayeshi 2007]
Specific activity in Homo sapiens: 182 µmol/min/mg (purified recombinant isozyme GST M2-2) [Hayeshi 2007]; 0.335 µmol/min/mg (purified recombinant enzyme, substrate 2-hydroxyethyl disulfide) [Wang 2005]; 10.45 µmol/min/mg (purified recombinant enzyme, substrate 1-chloro-2,4-dinitrobenzene in absence of 10 mM EDTA) [Wang 2005]; 14.56 µmol/min/mg (purified recombinant enzyme, substrate 1-chloro-2,4-dinitrobenzene in presence of 10 mM EDTA) [Wang 2005]; activities of wild-type and mutant isozymes GST T1-1, overview [Griswold 2006]; 0.0936 µmol/min/mg [Cannady 2006]; 0.01 µmol/min/mg (isozyme GST A3-3, using azathioprine as a substrate) [Kurtovic 2008a]; 0.21 µmol/min/mg (isozyme GST A1-1, using azathioprine as a substrate) [Kurtovic 2008a]; 0.53 µmol/min/mg (isozyme GST A2-2, using azathioprine as a substrate) [Kurtovic 2008a]; 7.26 µmol/min/mg (isozyme GST A3-3, using 1-methyl-4-nitro-5-(4-nitrophenylthio)-1H-imidazole as a substrate) [Kurtovic 2008a]; 53.2 µmol/min/mg (isozyme GST A2-2, using 1-methyl-4-nitro-5-(4-nitrophenylthio)-1H-imidazole as a substrate) [Kurtovic 2008a]; 61.8 µmol/min/mg (isozyme GST A1-1, using 1-methyl-4-nitro-5-(4-nitrophenylthio)-1H-imidazole as a substrate) [Kurtovic 2008a]; 0.019 µmol/min/mg (mutant enzyme D90N, in phosphate buffer (pH 6.5), at 25°C) [Huang 2008b]; 0.18 µmol/min/mg (mutant enzyme R74Q, in phosphate buffer (pH 6.5), at 25°C) [Huang 2008b]; 0.21 µmol/min/mg (mutant enzyme D94N, in phosphate buffer (pH 6.5), at 25°C) [Huang 2008b]; 3.4 µmol/min/mg (mutant enzyme R70Q, in phosphate buffer (pH 6.5), at 25°C) [Huang 2008b]; 75 µmol/min/mg (wild type enzyme, in phosphate buffer (pH 6.5)) [Huang 2008b]; 102 µmol/min/mg (mutant enzyme T67A, in phosphate buffer (pH 6.5), at 25°C) [Huang 2008b]; 1.4 µmol/min/mg (mutant enzyme A113V, with ethacrynic acid) [Parker 2008]; 1.7 µmol/min/mg (wild type enzyme, with ethacrynic acid) [Parker 2008]; 1.8 µmol/min/mg (mutant enzyme I104V, with ethacrynic acid) [Parker 2008]; 2.5 µmol/min/mg (mutant enzyme I104V, with 7-chloro-4-nitrobenz-2-oxa-1,3-diazole) [Parker 2008]; 2.5 µmol/min/mg (mutant enzyme I104V/A113V, with ethacrynic acid) [Parker 2008]; 3 µmol/min/mg (mutant enzyme I104V/A113V, with 7-chloro-4-nitrobenz-2-oxa-1,3-diazole) [Parker 2008]; 3.7 µmol/min/mg (wild type enzyme, with 7-chloro-4-nitrobenz-2-oxa-1,3-diazole) [Parker 2008]; 4 µmol/min/mg (mutant enzyme A113V, with 7-chloro-4-nitrobenz-2-oxa-1,3-diazole) [Parker 2008]; 60 µmol/min/mg (mutant enzyme I104V, with 1-chloro-2,4-dinitrobenzene) [Parker 2008]
Specific activity in Homo sapiens: 70 µmol/min/mg (mutant enzyme I104V/A113V, with 1-chloro-2,4-dinitrobenzene) [Parker 2008]; 110 µmol/min/mg (mutant enzyme A113V, with 1-chloro-2,4-dinitrobenzene) [Parker 2008]; 110 µmol/min/mg (wild type enzyme, with 1-chloro-2,4-dinitrobenzene) [Parker 2008]; 0.039 µmol/min/mg (using 3-iodopropylbenzene as substrate) [Kurtovic 2008b]; 0.066 µmol/min/mg (using 3-iodopropylbenzene as substrate) [Kurtovic 2008b]; 0.081 µmol/min/mg (using 1,6-diiodohexane as substrate) [Kurtovic 2008b]; 0.086 µmol/min/mg (using iodohexane as substrate) [Kurtovic 2008b]; 0.1 µmol/min/mg (using 3-iodopropylbenzene as substrate) [Kurtovic 2008b]; 0.11 µmol/min/mg (using iodohexane as substrate) [Kurtovic 2008b]; 0.21 µmol/min/mg (using 1,6-diiodohexane as substrate) [Kurtovic 2008b]; 0.56 µmol/min/mg (using 1,4-diiodobutane as substrate) [Kurtovic 2008b]; 0.81 µmol/min/mg (using 1,4-diiodobutane as substrate) [Kurtovic 2008b]; 0.91 µmol/min/mg (using 1,4-diiodobutane as substrate) [Kurtovic 2008b]; 1.03 µmol/min/mg (using 1,6-diiodohexane as substrate) [Kurtovic 2008b]; 1.38 µmol/min/mg (using iodohexane as substrate) [Kurtovic 2008b]; 3-3.9 µmol/min/mg (using 1,2-diiodoethane as substrate) [Kurtovic 2008b]; 31.5 µmol/min/mg (using 1,2-diiodoethane as substrate) [Kurtovic 2008b]; 56.4 µmol/min/mg (using 1,2-diiodoethane as substrate) [Kurtovic 2008b]; 0.5 µmol/min/mg (mutant enzyme Y7F, at 30°C, in 0.1 M potassium phosphate buffer, pH 6.5) [Wu 2007]; 2.52 µmol/min/mg (mutant enzyme C14A/C47A/C101A/C169A, at 30°C, in 0.1 M potassium phosphate buffer, pH 6.5) [Wu 2007]; 4.75 µmol/min/mg (mutant enzyme C14A/C47A/C101A, at 30°C, in 0.1 M potassium phosphate buffer, pH 6.5) [Wu 2007]; 36.13 µmol/min/mg (mutant enzyme C47A/C101A, at 30°C, in 0.1 M potassium phosphate buffer, pH 6.5) [Wu 2007]; 61.07 µmol/min/mg (His-tagged wild type enzyme, at 30°C, in 0.1 M potassium phosphate buffer, pH 6.5) [Wu 2007]; 71.7 µmol/min/mg (untagged wild type enzyme, at 30°C, in 0.1 M potassium phosphate buffer, pH 6.5) [Wu 2007]; substrate specificities of recombinant His-tagged wild-type and mutant enzymes, overview [Shokeer 2010]
Function in Homo sapiens: metabolism (glutathione S-transferase P1-1 is one of the most important members of phase II detoxification enzyme family which catalyzes the conjugation of glutathione with broad substrates such as chemotherapeutic agents) [Wang 2009]; physiological function (GSTs are important phase II drug-metabolizing enzymes that play a major role in protecting cells from the toxic insults of electrophilic compounds) [Appiah-Opong 2009]; evolution (kappa class GSTs are a distinct class of the GST superfamily or Trx (thioredoxin)-fold superfamily because of their unique cellular localization, function and structure. GSTks do not contain a conserved CXXC motif at the active site) [Wang 2011]; G-site and H-site structure analysis and modeling, overview [Wang 2011]; physiological function (glutathione transferases are a family of enzymes that primarily catalyse nucleophilic addition of the thiol of GSH to a variety of hydrophobic electrophiles in the cellular detoxification of cytotoxic and genotoxic compounds) [Wang 2011]; evolution (the cytosolic glutathione transferases, GSTs, comprise a super family of proteins that can be categorized into multiple classes with a mixture of highly specific and overlapping functions) [Board 2013]; evolution (the cytosolic glutathione transferases, GSTs, comprise a superfamily of proteins that can be categorized into multiple classes with a mixture of highly specific and overlapping functions) [Board 2013]; malfunction (a single SNP causing an I71L substitution in African subjects causes diminished activity with several substrates including CDNB and 7-chloro-4-nitrobenz-2-oxa-1,3-diazole as a result of an elevation in its Km for GSH, but the specific activity towards DELTA5-androsten-3,17-dione and the Km GSH of the L71 variant are not changed) [Board 2013]; malfunction (associations between GSTO1 polymorphisms and vascular dementia and stroke. A236V polymorphism: the V236 variant protein has low specific activity with a range of substrates and shows marked heat instability. It seems highly likely that this substitution leads to GSTO1-1 deficiency in homozygotes. E155 deletion causes a significant folding defectthat may explain the deficiency associated with this deletion. The V236 variant protein has low specific activity with a range of substrates and shows marked heat instability) [Board 2013]; malfunction (differences in the catalytic activity of the V105 and I105 variants to carcinogenic diolepoxides may underlie the associations between these alleles and cancer susceptibility) [Board 2013]
Function in Homo sapiens: malfunction (GSTM1-1 deficiency contributes significantly to survival after chemotherapy for childhood leukemia) [Board 2013]; malfunction (natural mutations D43N, T65M and T104P, and a frame shift mutation at G412 cause GSTT1-1 deficiency) [Board 2013]; malfunction (the GSTT12B allele results from the relatively rare T104P substitution in Scandinavian individuals, and appears to destabilize the protein and result in GSTT1-1 deficiency. The relatively common deletion of the GSTT2b pseudogene is associated with an altered risk of esophageal squamous cell carcinoma) [Board 2013]; malfunction (the GSTZ1-A protein has relatively high activity with (±)-2-bromo-3-(4-nitrophenyl)propanoic acid but it has low isomerase activity with its natural substrate maleylacetoacetate) [Board 2013]; malfunction (two rare intronic variants (IVS2+11A>C and IVS3+13T>C) are reported, the intron-2 SNP is significantly transmitted to asthma-affected children) [Board 2013]; GSTT1-1 deficiency as the result of a gene deletion is common and is not deleterious [Board 2013]; physiological function (all the catalytically active GSTs contribute to the glutathione conjugation or glutathione dependant-biotransformation of xenobiotics and many catalyze glutathione peroxidase or thiol transferase reactions. GSTs also catalyze glutathione dependent isomerization reactions required for the synthesis of several prostaglandins and steroid hormones and the catabolism of tyrosine, additional GST physiological functions, overview) [Board 2013]; physiological function (all the catalytically active GSTs contribute to the glutathione conjugation or glutathione dependant-biotransformation of xenobiotics and many catalyze glutathione peroxidase or thiol transferase reactions. GSTs also catalyze glutathione dependent isomerization reactions required for the synthesis of several prostaglandins and steroid hormones and the catabolism of tyrosine, additional GST physiological functions, overview. Because of its highly specialized activity the Sigma class GST is generally known as hemopoietic prostaglandin D synthase, HPGDS) [Board 2013]; physiological function (all the catalytically active GSTs contribute to the glutathione conjugation or glutathione dependant-biotransformation of xenobiotics and many catalyze glutathione peroxidase or thiol transferase reactions. GSTs also catalyze glutathione dependent isomerization reactions required for the synthesis of several prostaglandins and steroid hormones and the catabolism of tyrosine, additional GST physiological functions, overview. Because of its highly specialized role catalyzing the penultimate step in the catabolism of tyrosine, GSTZ1-1 is also known as maleylacetoacetate isomerase, MAAI) [Board 2013]
Function in Homo sapiens: physiological function (all the catalytically active GSTs contribute to the glutathione conjugation or glutathione dependant-biotransformation of xenobiotics and many catalyze glutathione peroxidase or thiol transferase reactions. GSTs also catalyze glutathione dependent isomerization reactions required for the synthesis of several prostaglandins and steroid hormones and the catabolism of tyrosine, additional GST physiological functions, overview. GSTA1-1 is likely to play a significant role in binding hydrophobic ligands such as bilirubin and steroid hormones) [Board 2013]; physiological function (all the catalytically active GSTs contribute to the glutathione conjugation or glutathione dependant-biotransformation of xenobiotics and many catalyze glutathione peroxidase or thiol transferase reactions. GSTs also catalyze glutathione dependent isomerization reactions required for the synthesis of several prostaglandins and steroid hormones and the catabolism of tyrosine, additional GST physiological functions, overview. GSTA3-3 may play an important physiological role as it efficiently catalyzes the isomerization of DELTA5-3-ketosteroids in the synthesis of testosterone and progesterone) [Board 2013]; physiological function (all the catalytically active GSTs contribute to the glutathione conjugation or glutathione dependant-biotransformation of xenobiotics and many catalyze glutathione peroxidase or thiol transferase reactions. GSTs also catalyze glutathione dependent isomerization reactions required for the synthesis of several prostaglandins and steroid hormones and the catabolism of tyrosine, additional GST physiological functions, overview. GSTO1 is a determinant of the age at onset of Alzheimer's and Parkinson's diseases) [Board 2013]; physiological function (all the catalytically active GSTs contribute to the glutathione conjugation or glutathione dependant-biotransformation of xenobiotics and many catalyze glutathione peroxidase or thiol transferase reactions. GSTs also catalyze glutathione dependent isomerization reactions required for the synthesis of several prostaglandins and steroid hormones and the catabolism of tyrosine, additional GST physiological functions, overview. Interaction between GSTM monomers and ASK1 with regulatory function) [Board 2013]; physiological function (all the catalytically active GSTs contribute to the glutathione conjugation or glutathione dependant-biotransformation of xenobiotics and many catalyze glutathione peroxidase or thiol transferase reactions. GSTs also catalyze glutathione dependent isomerization reactions required for the synthesis of several prostaglandins and steroid hormones and the catabolism of tyrosine, additional GST physiological functions, overview. The Pi class GST occurs in a monomer-dimer equilibrium and monomers can bind to and regulate other proteins such as JNK and TRAF) [Board 2013]
Function in Homo sapiens: role for mutant Cys in mutant M212C in the transnitrosylation reaction with cyanoDMNG, while the Cys residue is not required in the aromatic substitution with 1-chloro-2,4-dinitrobenzene, for epoxide opening with NPG, and for addition to the ortho-quinone with aminochrome [Norrgard 2011]; physiological function (overexpression of human GSTA1-1 in tumor cells is part of multi drug resistance mechanisms) [Koutsoumpli 2012]; evolution (glutathione transferase classes alpha, pi, and mu and their GSH activation mechanism, overview) [Dourado 2010]; structure of G-site active center amino acids of GSTM1-1, GSTP1-1, and GSTA1-1, mechanism comparison of isozymes, overview. Analysis of the GSH activation mechanism of GSTP1-1 and GSTM1-1 isoenzymes, overview. For the GSTP1-1 enzyme, a water molecule, after an initial conformational rearrangement of GSH, can assist a proton transfer between the GSH cysteine thiol and the GSH glutamate alpha carboxylate groups. The GSTM1-1 enzyme shows a completely different behavior from isoenzyme GSTP1-1, here two water molecules, positioned between the GSH-SH and the zeta N atom of His107, working like a bridge, are able to promote the proton transfer between these two active groups [Dourado 2010]
Localisation in Homo sapiens: cytosol [Mannervik 1981, Guthenberg 1986, Stockman 1987, Cannady 2006, Eklund 2007, Jenkins 2008, Gildenhuys 2010, Appiah-Opong 2009, Board 2013]; microsome [Prabhu 2003, Prabhu 2004, Ahmad 2013]; nucleus [Fujikawa 2008]; mitochondrial matrix [Wang 2011]; peroxisome (matrix) [Wang 2011]; membrane (integral membrane protein) [Ahmad 2013]
Source tissue in Homo sapiens: placenta [Radulovic 1985, Jakoby 1985, Mannervik 1981, Vander Jagt 1985, Vander Jagt 1981, Caccuri 1996, Ricci 1996, Whalen 1996]; erythrocyte [Jakoby 1985, Habig 1981a, Rogerson 1985, Vander Jagt 1985, Rogerson 1984, Awasthi 1984]; liver [Jakoby 1985, Habig 1981a, Guthenberg 1986, Stockman 1987, Vander Jagt 1985, Warholm 1985, Simons 1981, Simons 1977, Prabhu 2003, Prabhu 2004, Appiah-Opong 2009]; platelet [Rogerson 1985, Rogerson 1984]; skin [Whalen 1996]; commercial preparation (recombinant glutathione-S-transferase P1-1) [Sanchez-Gomez 2007]; JURKAT cell [Sanchez-Gomez 2007]; isozyme GSTO2 shows wide tissue distribution, expression pattern, overview [Wang 2005]; pancreas [Wang 2005]; prostate gland [Wang 2005]; GLC-4 cell (a small cell lung carcinoma cell line) [Ricci 2005]; Hep-G2 cell (a hepatic carcinoma cell line) [Ricci 2005]; K-562 cell (a myeloid leukemia cell line) [Ricci 2005]; commercial preparation (liver enzyme) [Cannady 2006]; liver (commercial enzyme preparation) [Cannady 2006]; A-549 cell [Fujikawa 2008]; HeLa cell [Fujikawa 2008]; HL-60 cell [Fujikawa 2008, Wang 2009, Yang 2010]; HT-1080 cell [Fujikawa 2008]; HuCCT-1 cell [Fujikawa 2008]; HUVEC cell [Fujikawa 2008]; OUS-11 cell [Fujikawa 2008]; Hep-G2 cell [Jenkins 2008]; MCF-7 cell (a breast carcinoma cell line with GSTP1-1 and GSTM2-2 as the predominant GST isoenzymes) [Pezzola 2010]; DU-145 cell [Yang 2010]; MCF-10A cell [Yang 2010]; MCF-7 cell [Yang 2010]; MDA-MB-231 cell [Yang 2010]; PC-3 cell [Yang 2010]; T-47D cell [Yang 2010]; brain [Board 2013]; liver (high expression level) [Board 2013]; expression of GSTP1-1 in many tumors [Board 2013]; tissue-specific expression of Mu class isozymes [Board 2013]; tissue-specific expression of Mu class isozymes, GSTM1-1 is expressed strongly in the liver and to a lesser extent in other tissues [Board 2013]; tissue-specific expression of Mu class isozymes, GSTM3-3 is expressed predominantly in the testis and brain [Board 2013]; muscle (GSTM2-2 is largely muscle specific) [Board 2013]; testis [Board 2013]; liver (GSTM1-1 is a major liver GST, but 50% of the population are hGSTM1-null) [Dourado 2010]; liver cancer cell (GSTP1-1 is overexpressed in liver cancer cells) [Dourado 2010]; colonic cancer cell [Dai 2019]; HCT-116 cell [Dai 2019]
Variants in Homo sapiens: C47S [Caccuri 1996]; C47S/C101S [Caccuri 1996]; C47S (decreased kcat) [Ricci 1996]; C47S/C101S (decreased kcat) [Ricci 1996]; C16A (mutation causes a high increase in the KM-value. Mutation diminishes activity with both chlorofluoroacetic acid and maleylacetone but shows significantly elevated activity with (+)-2-bromo-3-(4-nitrophenyl)propanoic acid as a substrate. This elevated activity appears to be driven by a high turnover number. The diminished activity with maleylacetone results from a low turnover number) [Board 2003]; R175A (mutation results in a significant lowering of the turnover number for (+)-2-bromo-3-(4-nitrophenyl)propanoic acid and maleylacetone, elevated KM-value for maleylacetone) [Board 2003]; R175K (mutation results in a significant lowering of the turnover number for (+)-2-bromo-3-(4-nitrophenyl)propanoic acid and maleylacetone) [Board 2003]; S14A (inactive mutant enzyme) [Board 2003]; S15A (mutant enzyme shows low isomerase activity with maleylacetone as a substrate (about 15% of wild-type) and low activity with chlorofluoroacetic acid, it shows elevated activity with (+)-2-bromo-3-(4-nitrophenyl)propanoic acid as the substrate) [Board 2003]; Y108A (mutant enzyme shows 58% of the wild-type activity with 1,2-dichloro-4-nitrobenzene as substrate and 37% of the wild-type activity with 1,2-epoxy-3-(p-nitrophenoxy)propane, 2% of the wild-type GSH peroxidase activity towards cumene hydroperoxide and 163% of the wild-type steroid isomerase activity towards DELTA5-androstene-3,17-dione) [Park 2005a]; Y108F (mutant enzyme is as active as wild-type enzyme with 1,2-dichloro-4-nitrobenzene as substrate and shows 7% of the wild-type activity with 1,2-epoxy-3-(p-nitrophenoxy)propane, 77% of the wild-type GSH peroxidase activity towards cumene hydroperoxide and 149% of the wild-type steroid isomerase activity towards DELTA5-androstene-3,17-dione. Mutation results in an approximately 3fold decrease in the I50 value of S-methyl-GSH) [Park 2005a]; Y108W (mutant enzyme shows 215% of the wild-type activity with 1,2-dichloro-4-nitrobenzene as substrate and 35% of the wild-type activity with 1,2-epoxy-3-(p-nitrophenoxy)propane, 16% of the wild-type GSH peroxidase activity towards cumene hydroperoxide and 36% of the wild-type steroid isomerase activity towards DELTA5-androstene-3,17-dione. Mutation results in an approximately 3fold decrease in the I50 value of S-methyl-GSH. Lower heat stability than wild-type enzyme) [Park 2005a]; T68E (site-directed mutagenesis, crystal structure comparison with the wild-type isozyme GST-A1-1, overview) [Grahn 2006]
Variants in Homo sapiens: W234K (site-directed mutagenesis, isozyme GST T1-1, the mutant shows altered substrate specificity compared to the wild-type enzyme) [Shokeer 2005]; W234R (site-directed mutagenesis, isozyme GST T1-1, amino acid exchange analogously to the murine enzyme, the mutant shows altered substrate specificity compared to the wild-type enzyme) [Shokeer 2005]; W234R (site-directed mutagenesis, mutation of the residue from human isozyme GST T1-1 to the analogous residue of rat and mouse enzymes results in altered substrate binding site structure and improved catalytic activity compared to the wild-type enzyme) [Tars 2006]; chimeric enzymes constructed by homology-independent recombination of human GST T-1 and rat GST T2-2 exhibit very different substrate promiscuity profiles, and show a more defined relationship between evolved and promiscuous activities, overview [Griswold 2006]; C115A (mutant displays significant decrease in 1-chloro-2,4-dinitrobenzene activity) [Ivarsson 2007]; C174A (mutant displays significant decrease in 1-chloro-2,4-dinitrobenzene activity) [Ivarsson 2007]; C78A (mutant displays significant decrease in 1-chloro-2,4-dinitrobenzene activity) [Ivarsson 2007]; C88A (mutant displays significant decrease in 1-chloro-2,4-dinitrobenzene activity) [Ivarsson 2007]; G112C (mutant displays as high catalytic activity as wild type GST M1-1) [Ivarsson 2007]; I10A/G112C (mutant displays significant decrease in 1-chloro-2,4-dinitrobenzene activity) [Ivarsson 2007]; I10C (mutant displays significant decrease in 1-chloro-2,4-dinitrobenzene activity) [Ivarsson 2007]; D90N (greatly decreased specific activity, shows no appreciable changes in Km for 1-chloro-2,4-dinitrobenzene and has similar circular dichroism spectra to that of wild type enzyme, the dimer-monomer equilibrium is shifted toward monomer) [Huang 2008b]; D94N (greatly decreased specific activity, shows no appreciable changes in Km for 1-chloro-2,4-dinitrobenzene and has similar circular dichroism spectra to that of wild type enzyme, the dimer-monomer equilibrium is shifted toward monomer) [Huang 2008b]; R70Q (greatly decreased specific activity, shows no appreciable changes in Km for 1-chloro-2,4-dinitrobenzene and has similar circular dichroism spectra to that of wild type enzyme, the dimer-monomer equilibrium is shifted toward monomer) [Huang 2008b]; R74Q (greatly decreased specific activity, shows no appreciable changes in Km for 1-chloro-2,4-dinitrobenzene and has similar circular dichroism spectra to that of wild type enzyme, the dimer-monomer equilibrium is shifted toward monomer) [Huang 2008b]

References:
[Radulovic 1985] Radulovic, L.L.; Kulkarni, A.P. A rapid, novel high performance liquid chromatography method for the purification of glutathione S-transferase: an application to the human placental enzyme (1985), Biochem. Biophys. Res. Commun., 128, 75-81.
[Jakoby 1985] Jakoby, W.B. Glutathione transferases: an overview (1985), Methods Enzymol., 113, 495-499.
[Habig 1981a] Habig, W.H.; Jakoby, W.B. Glutathione S-transferases (rat and human) (1981), Methods Enzymol., 77, 218-231.
[Rogerson 1985] Rogerson, K.S.; Mitchell, A.L.; Ibbotson, R.; Cotton, W.; Strange, R.C. Studies on the glutathione S-transferase of human platelets and erythrocytes (1985), Biochem. Soc. Trans., 13, 200-201.
[Mannervik 1981] Mannervik, B.; Guthenberg, C. Glutathione transferase (human placenta) (1981), Methods Enzymol., 77, 231-235.
[Guthenberg 1986] Guthenberg, C.; Warholm, M.; Rane, A.; Mannervik, B. Two distinct forms of glutathione transferase from human foetal liver. Purification and comparison with isoenzymes isolated from adult liver and placenta (1986), Biochem. J., 235, 741-745.
[Stockman 1987] Stockman, P.K.; McLellan, L.I.; Hayes, J.D. Characterization of the basic glutathione S-transferase B1 and B2 subunits from human liver (1987), Biochem. J., 244, 55-61.
[Vander Jagt 1985] Vander Jagt, D.L.; Hunsaker, L.A.; Garcia, K.B.; Royer, R.E. Isolation and characterization of the multiple glutathione S-transferases from human liver. Evidence for unique heme-binding sites (1985), J. Biol. Chem., 260, 11603-11610.
[Warholm 1985] Warholm, M.; Guthenberg, C.; van Bahr, C.; Mannervik, B. Glutathione transferases from human liver (1985), Methods Enzymol., 113, 499-504.
[Rogerson 1984] Rogerson, K.S.; Mitchell, D.; Lawton, A.; Ibbotson, R.; Cotton, W.; Strange, R.C. Studies on the glutathione S-transferase of human platelets (1984), Biochem. Biophys. Res. Commun., 122, 407-412.
[Awasthi 1984] Awasthi, Y.C.; Singh, S.V. Purification and characterization of a new form of glutathione S-transferase from human erythrocytes (1984), Biochem. Biophys. Res. Commun., 125, 1053-1060.
[Simons 1981] Simons, P.C.; Vander Jagt, D.L. Purification of glutathione S-transferases by glutathione-affinity chromatography (1981), Methods Enzymol., 77, 235-237.
[Simons 1977] Simons, P.C.; Vander Jagt, D.L. Purification of glutathione S-transferases from human liver by glutathione-affinity chromatography (1977), Anal. Biochem., 82, 334-341.
[Vander Jagt 1981] Vander Jagt, D.L.; Wilson, S.P.; Heidrich, J.E. Purification and bilirubin binding properties of glutathione S-transferase from human placenta (1981), FEBS Lett., 136, 319-321.
[Caccuri 1996] Caccuri, A.M.; Ascenzi, P.; Antonini, G.; Parker, M.W.; Oakley, A.J.; Chiessi, E.; Nuccetelli, M.; Battistoni, A.; Bellizia, A.; Ricci, G. Structural flexibility modulates the activity of human glutathione transferase P1-1. Influence of a poor co-substrate on dynamics and kinetics of human glutathione transferase (1996), J. Biol. Chem., 271, 16193-16198.
[Berhane 1994] Berhane, K.; Widersten, M.; Engstroem, A.; Kozarich, J.W.; Mannervik, B. Detoxication of base propenals and other alpha,beta-unsaturated aldehyde products of radical reactions and lipid peroxidation by human glutathione transferases (1994), Proc. Natl. Acad. Sci. USA, 91, 1480-1484.
[Ricci 1996] Ricci, G.; Caccuri, A.M.; Lo Bello, M.; Rosato, N.; Mei, G.; Nicotra, M.; Chiessi, E.; Mazzetti, A.P.; Federici, G. Structural flexibility modulates the activity of human glutathione transferase P1-1. Role of helix 2 flexibility in the catalytic mechanism (1996), J. Biol. Chem., 271, 16187-16192.
[Whalen 1996] Whalen, R.; Kempner, E.S.; Boyer, T.D. Structural studies of a human pi class glutathione S-transferase. Photoaffinity labeling of the active site and target size analysis (1996), Biochem. Pharmacol., 52, 281-288.
[Board 2003] Board, P.G.; Taylor, M.C.; Coggan, M.; Parker, M.W.; Lantum, H.B.; Anders, M.W. Clarification of the role of key active site residues of glutathione transferase zeta/maleylacetoacetate isomerase by a new spectrophotometric technique (2003), Biochem. J., 374, 731-737.
[Prabhu 2003] Prabhu, K.S.; Reddy, P.V.; Liken, A.D.; Jones, E.C.; Yennawar, H.P.; Reddy, C.C. Identification, characterization, and properties of a class alpha microsomal glutathione S-transferase (2003), Adv. Exp. Med. Biol., 525, 189-192.
[Prabhu 2004] Prabhu, K.S.; Reddy, P.V.; Jones, E.C.; Liken, A.D.; Reddy, C.C. Characterization of a class alpha glutathione-S-transferase with glutathione peroxidase activity in human liver microsomes (2004), Arch. Biochem. Biophys., 424, 72-80.
[Park 2005a] Park, H.J.; Koh, J.U.; Ahn, S.Y.; Kong, K.H. Functional studies of tyrosine 108 residue in the active site of human glutathione S-transferase P1-1 (2005), Bull. Korean Chem. Soc., 26, 433-439.
[Grahn 2006] Grahn, E.; Novotny, M.; Jakobsson, E.; Gustafsson, A.; Grehn, L.; Olin, B.; Madsen, D.; Wahlberg, M.; Mannervik, B.; Kleywegt, G.J. New crystal structures of human glutathione transferase A1-1 shed light on glutathione binding and the conformation of the C-terminal helix (2006), Acta crystallogr. Sect. D, 62, 197-207.
[Sanchez-Gomez 2007] Sanchez-Gomez, F.J.; Gayarre, J.; Avellano, M.I.; Perez-Sala, D. Direct evidence for the covalent modification of glutathione-S-transferase P1-1 by electrophilic prostaglandins: implications for enzyme inactivation and cell survival (2007), Arch. Biochem. Biophys., 457, 150-159.
[Shokeer 2005] Shokeer, A.; Larsson, A.K.; Mannervik, B. Residue 234 in glutathione transferase T1-1 plays a pivotal role in the catalytic activity and the selectivity against alternative substrates (2005), Biochem. J., 388, 387-392.
[Hayeshi 2007] Hayeshi, R.; Mutingwende, I.; Mavengere, W.; Masiyanise, V.; Mukanganyama, S. The inhibition of human glutathione S-transferases activity by plant polyphenolic compounds ellagic acid and curcumin (2007), Food Chem. Toxicol., 45, 286-295.
[Wang 2005] Wang, L.; Xu, J.; Ji, C.; Gu, S.; Lv, Y.; Li, S.; Xu, Y.; Xie, Y.; Mao, Y. Cloning, expression and characterization of human glutathione S-transferase Omega 2 (2005), Int. J. Mol. Med., 16, 19-27.
[Ricci 2005] Ricci, G.; De Maria, F.; Antonini, G.; Turella, P.; Bullo, A.; Stella, L.; Filomeni, G.; Federici, G.; Caccuri, A.M. 7-Nitro-2,1,3-benzoxadiazole derivatives, a new class of suicide inhibitors for glutathione S-transferases. Mechanism of action of potential anticancer drugs (2005), J. Biol. Chem., 280, 26397-26405.
[Tars 2006] Tars, K.; Larsson, A.K.; Shokeer, A.; Olin, B.; Mannervik, B.; Kleywegt, G.J. Structural basis of the suppressed catalytic activity of wild-type human glutathione transferase T1-1 compared to its W234R mutant (2006), J. Mol. Biol., 355, 96-105.
[Griswold 2006] Griswold, K.E.; Aiyappan, N.S.; Iverson, B.L.; Georgiou, G. The evolution of catalytic efficiency and substrate promiscuity in human theta class 1-1 glutathione transferase (2006), J. Mol. Biol., 364, 400-410.
[Cannady 2006] Cannady, E.A.; Chien, C.; Jones, T.M.; Borel, A.G. In vitro metabolism of the epoxide substructure of cryptophycins by cytosolic glutathione S-transferase: species differences and stereoselectivity (2006), Xenobiotica, 36, 659-670.
[Kurtovic 2008a] Kurtovic, S.; Grehn, L.; Karlsson, A.; Hellman, U.; Mannervik, B. Glutathione transferase activity with a novel substrate mimics the activation of the prodrug azathioprine (2008), Anal. Biochem., 375, 339-344.
[Eklund 2007] Eklund, B.I.; Gunnarsdottir, S.; Elfarra, A.A.; Mannervik, B. Human glutathione transferases catalyzing the bioactivation of anticancer thiopurine prodrugs (2007), Biochem. Pharmacol., 73, 1829-1841.
[Ivarsson 2007] Ivarsson, Y.; Norrgard, M.A.; Hellman, U.; Mannervik, B. Engineering the enantioselectivity of glutathione transferase by combined active-site mutations and chemical modifications (2007), Biochim. Biophys. Acta, 1770, 1374-1381.
[Fujikawa 2008] Fujikawa, Y.; Urano, Y.; Komatsu, T.; Hanaoka, K.; Kojima, H.; Terai, T.; Inoue, H.; Nagano, T. Design and synthesis of highly sensitive fluorogenic substrates for glutathione S-transferase and application for activity imaging in living cells (2008), J. Am. Chem. Soc., 130, 14533-14543.
[Huang 2008b] Huang, Y.C.; Misquitta, S.; Blond, S.Y.; Adams, E.; Colman, R.F. Catalytically active monomer of glutathione S-transferase pi and key residues involved in the electrostatic interaction between subunits (2008), J. Biol. Chem., 283, 32880-32888.
[Parker 2008] Parker, L.J.; Ciccone, S.; Italiano, L.C.; Primavera, A.; Oakley, A.J.; Morton, C.J.; Hancock, N.C.; Bello, M.L.; Parker, M.W. The anti-cancer drug chlorambucil as a substrate for the human polymorphic enzyme glutathione transferase P1-1: kinetic properties and crystallographic characterisation of allelic variants (2008), J. Mol. Biol., 380, 131-144.
[Kurtovic 2008b] Kurtovic, S.; Shokeer, A.; Mannervik, B. Diverging catalytic capacities and selectivity profiles with haloalkane substrates of chimeric alpha class glutathione transferases (2008), Protein Eng. Des. Sel., 21, 329-341.
[Wu 2007] Wu, Y.; Shen, J.; Yin, Z. Expression, purification and functional analysis of hexahistidine-tagged human glutathione S-transferase P1-1 and its cysteinyl mutants (2007), Protein J., 26, 359-370.
[Jenkins 2008] Jenkins, R.E.; Kitteringham, N.R.; Goldring, C.E.; Dowdall, S.M.; Hamlett, J.; Lane, C.S.; Boerma, J.S.; Vermeulen, N.P.; Park, B.K. Glutathione-S-transferase pi as a model protein for the characterisation of chemically reactive metabolites (2008), Proteomics, 8, 301-315.
[Pezzola 2010] Pezzola, S.; Antonini, G.; Geroni, C.; Beria, I.; Colombo, M.; Broggini, M.; Mongelli, N.; Leboffe, L.; MacArthur, R.; Mozzi, A.F.; Federici, G.; Caccuri, A.M. Role of glutathione transferases in the mechanism of brostallicin activation (2010), Biochemistry, 49, 226-235.
[Shokeer 2010] Shokeer, A.; Mannervik, B. Residue 234 is a master switch of the alternative-substrate activity profile of human and rodent theta class glutathione transferase T1-1 (2010), Biochim. Biophys. Acta, 1800, 466-473.
[Gildenhuys 2010] Gildenhuys, S.; Dobreva, M.; Kinsley, N.; Sayed, Y.; Burke, J.; Pelly, S.; Gordon, G.P.; Sayed, M.; Sewell, T.; Dirr, H.W. Arginine 15 stabilizes an S(N)Ar reaction transition state and the binding of anionic ligands at the active site of human glutathione transferase A1-1 (2010), Biophys. Chem., 146, 118-125.
[Wang 2009] Wang, J.; Wang, S.; Song, D.; Zhao, D.; Sha, Y.; Jiang, Y.; Jing, Y.; Cheng, M. Chalcone derivatives inhibit glutathione S-transferase P1-1 activity: insights into the interaction mode of alpha, beta-unsaturated carbonyl compounds (2009), Chem. Biol. Drug Des., 73, 511-514.
[Yang 2010] Yang, X.; Liu, G.; Li, H.; Zhang, Y.; Song, D.; Li, C.; Wang, R.; Liu, B.; Liang, W.; Jing, Y.; Zhao, G. Novel oxadiazole analogues derived from ethacrynic acid: design, synthesis, and structure-activity relationships in inhibiting the activity of glutathione S-transferase P1-1 and cancer cell proliferation (2010), J. Med. Chem., 53, 1015-1022.
[Appiah-Opong 2009] Appiah-Opong, R.; Commandeur, J.N.; Istyastono, E.; Bogaards, J.J.; Vermeulen, N.P. Inhibition of human glutathione S-transferases by curcumin and analogues (2009), Xenobiotica, 39, 302-311.
[Wang 2011] Wang, B.; Peng, Y.; Zhang, T.; Ding, J. Crystal structures and kinetic studies of human Kappa class glutathione transferase provide insights into the catalytic mechanism (2011), Biochem. J., 439, 215-225.
[Board 2013] Board, P.; Menon, D. Glutathione transferases, regulators of cellular metabolism and physiology (2013), Biochim. Biophys. Acta, 1830, 3267-3288.
[Norrgard 2011] Norrgard, M.A.; Hellman, U.; Mannervik, B. Cys-X scanning for expansion of active-site residues and modulation of catalytic functions in a glutathione transferase (2011), J. Biol. Chem., 286, 16871-16878.
[Koutsoumpli 2012] Koutsoumpli, G.E.; Dimaki, V.D.; Thireou, T.N.; Eliopoulos, E.E.; Labrou, N.E.; Varvounis, G.I.; Clonis, Y.D. Synthesis and study of 2-(pyrrolesulfonylmethyl)-N-arylimines: a new class of inhibitors for human glutathione transferase A1-1 (2012), J. Med. Chem., 55, 6802-6813.
[Dourado 2010] Dourado, D.F.; Fernandes, P.A.; Ramos, M.J. Glutathione transferase classes alpha, pi, and mu: GSH activation mechanism (2010), J. Phys. Chem. B, 114, 12972-12980.
[Ahmad 2013] Ahmad, S.; Niegowski, D.; Wetterholm, A.; Haeggstroem, J.Z.; Morgenstern, R.; Rinaldo-Matthis, A. Catalytic characterization of human microsomal glutathione S-transferase 2: identification of rate-limiting steps (2013), Biochemistry, 52, 1755-1764.
[Dai 2019] Dai, W.; Samanta, S.; Xue, D.; Petrunak, E.M.; Stuckey, J.A.; Han, Y.; Sun, D.; Wu, Y.; Neamati, N. Structure-based design of N-(5-phenylthiazol-2-yl)acrylamides as novel and potent glutathione S-transferase omega 1 inhibitors (2019), J. Med. Chem., 62, 3068-3087 .